Pathway figure: Kaempferol’s Effects on the MAPK Pathway
Paper: A review of the dietary flavonoid, kaempferol on human health and cancer chemoprevention. Allen Y. Chen, et al. Food Chem. ;138(4):2099-2107. PMC3601579, Figure 2
Text mining of the figure suggests these Homo sapiens genes: MAPK3, MAPK1, MAPK9, MAPK13, MAPK8, MAPK10, MAPK11, MAPK14, RPS6KA3, SRC, MAPK12
